Metabolic pathway of Gyp-III in vivo
Recent Advances in Biotransformation of Saponins. Yi He, et al. Molecules. 2019 Jul;24(13):2365. PMC6650892, F7
